MNXR204330: reaction in the MetaNetX namespace

Reaction: (S)-lactate [side 1] + Prostaglandin J2 [side 2] = (S)-lactate [side 2] + Prostaglandin J2 [side 1]
Mass and charge balanced. Transport between compartments.
Compounds:
- (S)-lactate (MNXM1371363; chebi:16651), C3H5O3, charge -1, SMILES C[C@H](O)C(=O)[O-]
- Prostaglandin J2 (MNXM1560301; vmhM:C05957), C20H29O4, charge -1, SMILES CCCCC[C@H](O)C=C[C@H]1C(=O)C=C[C@@H]1C/C=C\CCCC(=O)[O-]

The same reaction in each source database:
- VMH C05957t: L-lactate [extracellular] + Prostaglandin J2 [cytosol] => L-lactate [cytosol] + Prostaglandin J2 [extracellular]
